An enzyme

[Reaction]
* ATP + H2O + heme[side 1] = ADP + phosphate + heme[side 2]

[Substrates]
* ATP; H2O; heme[side 1]

[Products]
* ADP; phosphate; heme[side 2]

Name of this enzyme: ABC-type heme transporter
EC 7.6.2.5
Class: Translocases > Catalysing the translocation of other compounds > Linked to the hydrolysis of a nucleoside triphosphate
Systematic name: ATP phosphohydrolase (ABC-type, heme-exporting)
Also called: heme-transporting ATPase

[Comment]
* An ATP-binding cassette (ABC) type transporter, characterized by the presence of two similar ATP-binding domains/proteins and two integral membrane domains/proteins. Does not undergo phosphorylation during the transport process. The enzyme has been described from Gram-negative bacteria and green plants.

[Orthologs]
* heme exporter protein A (ccmA, K02193): E. coli ccmA
* heme transport system ATP-binding protein (hmuV, phuV, K10834)
* heme transport system ATP-binding protein (htsC, K25115)

[History]
* EC 7.6.2.5 created 2000 as EC 3.6.3.41, transferred 2018 to EC 7.6.2.5

[References]
* Ramseier TM et al. Discovery and sequence analysis of bacterial genes involved in the biogenesis of c-type cytochromes. J Biol Chem 266:7793-803 (1991) PMID:1850420
* Jekabsons W and Schuster W. orf250 encodes a second subunit of an ABC-type heme transporter in Oenothera mitochondria. Mol Gen Genet 246:166-73 (1995) PMID:7862087
* Saier MH Jr. Molecular phylogeny as a basis for the classification of transport proteins from bacteria, archaea and eukarya. Adv Microb Physiol 40:81-136 (1998) PMID:9889977
